NAD(+) biosynthesis in Kineococcus radiotolerans (strain ATCC BAA-149 / DSM 14245 / SRS30216)

Class: Cofactor biosynthesis

Sub-pathway: deamido-NAD(+) from nicotinate D-ribonucleotide
Step 1 of 1: Probable nicotinate-nucleotide adenylyltransferase, gene nadD (Krad_3450), UniProt A6WDM4, EC 2.7.7.18
  nicotinate beta-D-ribonucleotide + ATP + H(+) = deamido-NAD(+) + diphosphate [RHEA:22860]
  Function: Catalyzes the reversible adenylation of nicotinate mononucleotide (NaMN) to nicotinic acid adenine dinucleotide (NaAD).
  Evidence for the pathway: by sequence model
